EC 1.4.3.3, D-amino-acid oxidase (SABIO-RK enzyme)
Other names: D-amino-acid:oxygen oxidoreductase (deaminating); ophio-amino-acid oxidase; L-amino acid:O2 oxidoreductase; new yellow enzyme
Class: Oxidoreductases > Acting on the CH-NH(2) group of donors > With oxygen as acceptor

Reactions measured:
- H2O + O2 + D-Glutamate <-> NH3 + H2O2 + 2-Oxoglutarate
- H2O + L-Aspartate + O2 <-> NH3 + H2O2 + Oxaloacetate
- H2O + O2 + D-Aspartate <-> NH3 + H2O2 + Oxaloacetate
- H2O + Glycine + O2 <-> NH3 + Glyoxylate + H2O2
- H2O + O2 + D-Amino acid <-> NH3 + H2O2 + 2-Oxo acid
- H2O + O2 + D-Ornithine <-> NH3 + H2O2 + 5-Amino-2-oxopentanoate
- O2 + D-Proline <-> H2O2 + 1-Pyrroline-2-carboxylate
- H2O + O2 + D-Arginine <-> NH3 + H2O2 + 5-Guanidino-2-oxopentanoate
- O2 + cis-4-Hydroxy-D-proline <-> H2O2 + 1-Pyrroline-4-hydroxy-2-carboxylate
- H2O + O2 + D-Alanine <-> Pyruvate + NH3 + H2O2
- H2O + O2 + alpha-Amino acid <-> NH3 + H2O2 + 2-Oxo acid
- H2O + O2 + D-Methionine <-> NH3 + H2O2 + 4-Methylthio-2-oxobutanoate
- H2O + O2 + D-Phenylalanine <-> NH3 + H2O2 + Phenylpyruvate
- H2O + O2 + D-Proline <-> NH3 + H2O2 + 2-Oxopentanoate
- H2O + O2 + D-Valine <-> NH3 + H2O2 + alpha-Ketovaline
- H2O + O2 + D-Serine <-> NH3 + H2O2 + 3-Hydroxypyruvate
- H2O + O2 + D-Lysine <-> NH3 + H2O2 + 6-Amino-2-oxohexanoate
- H2O + O2 + D-Isoleucine <-> NH3 + H2O2 + 3-Methyl-2-oxopentanoate
- H2O + O2 + Cephalosporin C <-> NH3 + H2O2 + 7-(5-Carboxyl-5-oxopentanyl)-aminocephalosporinate
- H2O + O2 + D-Glutamine <-> NH3 + H2O2 + 2-Oxoglutaramate
- H2O + O2 + D-Asparagine <-> NH3 + H2O2 + 2-Oxosuccinamate
- H2O + O2 + N-Methyl-D-aspartic acid <-> H2O2 + Oxaloacetate + Methylamine
- H2O + O2 + D-Tyrosine <-> NH3 + H2O2 + 3-(4-Hydroxyphenyl)pyruvate
- H2O + O2 + D-Leucine <-> NH3 + H2O2 + 4-Methyl-2-oxopentanoate
- H2O + O2 + D-Tryptophan <-> NH3 + H2O2 + Indolepyruvate
- H2O + O2 + (R)-1-Phenylethylamine <-> NH3 + H2O2 + Acetophenone
- H2O + O2 + D-Histidine <-> NH3 + H2O2 + 1H-Imidazol-4-yl(oxo)acetic acid
- H2O + O2 + D-Dopa <-> NH3 + H2O2 + 3,4-Dihydroxyphenylpyruvate